Automatic matches of the figure's words to Homo sapiens gene names (unchecked): TPP1, PPARA, RXRA

Caption: Schematic representation of the mechanism of up-regulation of TPP1 by fibrate drugs via PPARα/RXRα pathway.
Paper: Gemfibrozil and Fenofibrate, Food and Drug Administration-approved Lipid-lowering Drugs, Up-regulate Tripeptidyl-peptidase 1 in Brain Cells via Peroxisome Proliferator-activated Receptor α. Arunava Ghosh, et al. J Biol Chem. 2012 Nov 9;287(46):38922-38935. PMC3493933, F8
Pathway figure: Schematic representation of the mechanism of up-regulation of TPP1 by fibrate drugs via PPARA/RXRA pathway
